Pathway: adenosylcobalamin biosynthesis
Organism: Yersinia enterocolitica serotype O:8 / biotype 1B (strain NCTC 13174 / 8081)

Class: Cofactor biosynthesis

Member: Cobalamin biosynthesis protein CobD, gene cobD (YE2724), UniProt A1JTR6
  Location: Cell membrane; Multi-pass membrane protein
  Function: Converts cobyric acid to cobinamide by the addition of aminopropanol on the F carboxylic group.
  Evidence for the pathway: by sequence model
Member: Cobyric acid synthase, gene cobQ (YE2711), UniProt A1JTQ2
  Function: Catalyzes amidations at positions B, D, E, and G on adenosylcobyrinic A,C-diamide. NH(2) groups are provided by glutamine, and one molecule of ATP is hydrogenolyzed for each amidation.
  Evidence for the pathway: by sequence model

Sub-pathway: precorrin-2 from uroporphyrinogen III
Step 1 of 1: Siroheme synthase 1, gene cysG1 (YE0761), UniProt A1JJS8, EC 2.1.1.107, 1.3.1.76, 4.99.1.4
  uroporphyrinogen III + 2 S-adenosyl-L-methionine = precorrin-2 + 2 S-adenosyl-L-homocysteine + H(+) [RHEA:32459]
  precorrin-2 + NAD(+) = sirohydrochlorin + NADH + 2 H(+) [RHEA:15613]
  siroheme + 2 H(+) = sirohydrochlorin + Fe(2+) [RHEA:24360]
  Evidence for the pathway: by sequence model
Step 1 of 1: Siroheme synthase 2, gene cysG2 (YE3968), UniProt A1JSB7, EC 2.1.1.107, 1.3.1.76, 4.99.1.4
  uroporphyrinogen III + 2 S-adenosyl-L-methionine = precorrin-2 + 2 S-adenosyl-L-homocysteine + H(+) [RHEA:32459]
  precorrin-2 + NAD(+) = sirohydrochlorin + NADH + 2 H(+) [RHEA:15613]
  siroheme + 2 H(+) = sirohydrochlorin + Fe(2+) [RHEA:24360]
  Evidence for the pathway: by sequence model

Sub-pathway: sirohydrochlorin from precorrin-2
Step 1 of 1: Siroheme synthase 1, gene cysG1 (YE0761), UniProt A1JJS8, EC 2.1.1.107, 1.3.1.76, 4.99.1.4
  uroporphyrinogen III + 2 S-adenosyl-L-methionine = precorrin-2 + 2 S-adenosyl-L-homocysteine + H(+) [RHEA:32459]
  precorrin-2 + NAD(+) = sirohydrochlorin + NADH + 2 H(+) [RHEA:15613]
  siroheme + 2 H(+) = sirohydrochlorin + Fe(2+) [RHEA:24360]
  Function: Multifunctional enzyme that catalyzes the SAM-dependent methylations of uroporphyrinogen III at position C-2 and C-7 to form precorrin-2 via precorrin-1. Then it catalyzes the NAD-dependent ring dehydrogenation of precorrin-2 to yield sirohydrochlorin. Finally, it catalyzes the ferrochelation of sirohydrochlorin to yield siroheme.
  Evidence for the pathway: by sequence model
Step 1 of 1: Siroheme synthase 2, gene cysG2 (YE3968), UniProt A1JSB7, EC 2.1.1.107, 1.3.1.76, 4.99.1.4
  uroporphyrinogen III + 2 S-adenosyl-L-methionine = precorrin-2 + 2 S-adenosyl-L-homocysteine + H(+) [RHEA:32459]
  precorrin-2 + NAD(+) = sirohydrochlorin + NADH + 2 H(+) [RHEA:15613]
  siroheme + 2 H(+) = sirohydrochlorin + Fe(2+) [RHEA:24360]
  Evidence for the pathway: by sequence model
